Equation: uridine(34) in tRNA + acetyl-CoA + S-adenosyl-L-methionine + H2O = 5-(carboxymethyl)uridine(34) in tRNA + 5'-deoxyadenosine + L-methionine + CoA + 2 H(+)
Left side:
- uridine(34) in tRNA: GENERIC:11727; reactive part UMP residue (CHEBI:65315, position 34)
- acetyl-CoA [acetyl-CoA(4−)]: CHEBI:57288; formula C23H34N7O17P3S, charge -4; SMILES CC(=O)SCCNC(=O)CCNC(=O)[C@H](O)C(C)(C)COP(=O)([O-])OP(=O)([O-])OC[C@H]1O[C@@H](n2cnc3c(N)ncnc32)[C@H](O)[C@@H]1OP(=O)([O-])[O-]
- S-adenosyl-L-methionine [S-adenosyl-L-methionine zwitterion]: CHEBI:59789; formula C15H23N6O5S, charge 1; SMILES C[S+](CC[C@H]([NH3+])C(=O)[O-])C[C@H]1O[C@@H](n2cnc3c(N)ncnc32)[C@H](O)[C@@H]1O
- H2O [water]: CHEBI:15377; formula H2O, charge 0; SMILES O
Right side:
- 5-(carboxymethyl)uridine(34) in tRNA: GENERIC:10407; reactive part carboxymethyluridine 5'-phosphate residue (CHEBI:74882, position 34)
- 5'-deoxyadenosine: CHEBI:17319; formula C10H13N5O3, charge 0; SMILES C[C@H]1O[C@@H](n2cnc3c(N)ncnc32)[C@H](O)[C@@H]1O
- L-methionine [L-methionine zwitterion]: CHEBI:57844; formula C5H11NO2S, charge 0; SMILES CSCC[C@H]([NH3+])C(=O)[O-]
- CoA [coenzyme A(4−)]: CHEBI:57287; formula C21H32N7O16P3S, charge -4; SMILES CC(C)(COP(=O)([O-])OP(=O)([O-])OC[C@H]1O[C@@H](n2cnc3c(N)ncnc32)[C@H](O)[C@@H]1OP(=O)([O-])[O-])[C@@H](O)C(=O)NCCC(=O)NCCS
- 2 x H(+) [hydron]: CHEBI:15378; formula H, charge 1; SMILES [H+]
Reaction SMILES (left to right): *O[C@H]1[C@@H](O)[C@H](N2C=CC(=O)NC2=O)O[C@@H]1COP(*)(=O)[O-].CC(=O)SCCNC(=O)CCNC(=O)[C@H](O)C(C)(C)COP(=O)([O-])OP(=O)([O-])OC[C@H]1O[C@@H](N2C=NC3=C2N=CN=C3N)[C@H](O)[C@@H]1OP(=O)([O-])[O-].C[S+](CC[C@H]([NH3+])C(=O)[O-])C[C@H]1O[C@@H](N2C=NC3=C2N=CN=C3N)[C@H](O)[C@@H]1O.[H]O[H]>>*O[C@H]1[C@@H](O)[C@H](N2C=C(CC(=O)[O-])C(=O)NC2=O)O[C@@H]1COP(*)(=O)[O-].C[C@H]1O[C@@H](N2C=NC3=C(N)N=CN=C32)[C@H](O)[C@@H]1O.CSCC[C@H]([NH3+])C(=O)[O-].CC(C)(COP(=O)([O-])OP(=O)([O-])OC[C@H]1O[C@@H](N2C=NC3=C2N=CN=C3N)[C@H](O)[C@@H]1OP(=O)([O-])[O-])[C@@H](O)C(=O)NCCC(=O)NCCS.[H+].[H+]
Status: approved, chemically balanced.

Enzymes curated in Swiss-Prot (18 proteins, 18 organisms):
- Dehalococcoides mccartyi (strain CBDB1): cbdbA595 (A0A1C7D1B7; physiological direction left-to-right; experimental; PMID:27455459)
- Drosophila melanogaster (Fruit fly): Elp3 (Q9VQZ6; physiological direction left-to-right; experimental; PMID:36302967)
- Methanocaldococcus infernus (strain DSM 11812 / JCM 15783 / ME): Metin_0452 (D5VRB9; physiological direction left-to-right; experimental; PMID:25151136)
- Arabidopsis thaliana (Mouse-ear cress): HAG3 (Q93ZR1; physiological direction left-to-right; by similarity)
- Bos taurus (Bovine): ELP3 (Q2KJ61; physiological direction left-to-right; by similarity)
- Caenorhabditis briggsae: elpc-3 (Q60LW7; physiological direction left-to-right; by similarity)
- Caenorhabditis elegans: elpc-3 (Q23651; physiological direction left-to-right; by similarity)
- Danio rerio (Zebrafish) (Brachydanio rerio): elp3 (Q5RIC0; physiological direction left-to-right; by similarity)
- Dictyostelium discoideum (Social amoeba): elp3 (Q1ZXC6; physiological direction left-to-right; by similarity)
- Gallus gallus (Chicken): ELP3 (Q5ZHS1; physiological direction left-to-right; by similarity)
- Homo sapiens (Human): ELP3 (Q9H9T3; physiological direction left-to-right; by similarity)
- Methanocaldococcus jannaschii (strain ATCC 43067 / DSM 2661 / JAL-1 / JCM 10045 / NBRC 100440) (Methanococcus jannaschii): MJ1136 (Q58536; physiological direction left-to-right; by similarity)
- Mus musculus (Mouse): Elp3 (Q9CZX0; physiological direction left-to-right; by similarity)
- Oryza sativa subsp. japonica (Rice): ELP3 (Q7X7L3; physiological direction left-to-right; by similarity)
- Saccharomyces cerevisiae (strain ATCC 204508 / S288c) (Baker's yeast): ELP3 (Q02908; physiological direction left-to-right; by similarity)
- Schizosaccharomyces pombe (strain 972 / ATCC 24843) (Fission yeast): elp3 (O14023; physiological direction left-to-right; by similarity)
- Xenopus laevis (African clawed frog): elp3 (Q5HZM6; physiological direction left-to-right; by similarity)
- Xenopus tropicalis (Western clawed frog) (Silurana tropicalis): elp3 (Q6NVL5; physiological direction left-to-right; by similarity)

Literature: PMID:30733442, PMID:27455459, PMID:25151136

Enzyme classification: EC 2.3.1.311, tRNA carboxymethyluridine synthase
Gene Ontology function: GO:0106261 tRNA uridine(34) acetyltransferase activity
Cross-references: MetaCyc RXN-23599
Rhea entry RHEA:61020.
